GNAQ
Type: protein
Organism: Homo sapiens
Identifier: P50148
Protein name: Guanine nucleotide-binding protein G(q) subunit alpha

Targets:
- GNAQ up-regulates the activity of ARHGEF12 by binding. PMID 12024019
- GNAQ up-regulates the activity of ARHGEF25 by binding. PMID 17606614
- GNAQ up-regulates the activity of ARHGEF28 by binding. PMID 25922072
- GNAQ up-regulates the activity of BTK by binding. PMID 9305846
- GNAQ up-regulates HRAS by binding. PMID 9235901
- GNAQ up-regulates PLCB1 by binding. PMID 8245028
- GNAQ up-regulates PLCE1 by binding. PMID 17251915
- GNAQ up-regulates RHOA by binding. PMID 17606614
- GNAQ up-regulates the activity of TRIOBP by binding. PMID 17606614